Organism: Homo sapiens
Source: CORUM
Cell line: HEK293 cells
Purification: coimmunoprecipitation
Reference: PMID 18468998

Subunits (2):
- ADRA1D (adrenoceptor alpha 1D): Alpha-1D adrenergic receptor
- SNTB2 (syntrophin beta 2): Beta-2-syntrophin

Complex: ADRA1D-SNTB2 complex
The study identifies the dystrophin proteins, syntrophin, dystrobrevin, and utrophin as essential GPCR-interacting proteins for alpha1D-adrenergic receptors (AR). Dystrophins complex with alpha1D-AR both in vitro and in vivo to ensure proper functional expression. Knock-out of multiple syntrophin isoforms results in the complete loss of alpha1D-AR function in mouse aortic smooth muscle cells and abrogation of alpha1D-AR-mediated increases in blood pressure (PMID: 18468998).
Functions: intracellular calcium ion homeostasis; G protein-coupled receptor signaling pathway; regulation of blood pressure; adrenergic receptor signaling pathway; phospholipase C-activating adrenergic receptor signaling pathway
Disease: alpha1-Adrenergic receptors are G protein-coupled receptors that mediate various important physiological functions of norepinephrine (NE) and epinephrine, particularly in the cardiovascular system where they are responsible for regulating vascular tone and peripheral resistance. All three subtypes (ADRA1A, ADRA1B, ADRA1D) are important for the regulation of blood pressure (PMID: 16533813).
